3V[E,E]-bacteriochlorophyllide d (cpd33769) in ModelSEED biochemistry

formula C34H33MgN4O3, charge -1, mass 568.957; SMILES C=CC1:C(C):C2:C:C3:[N]4->[Mg]56[N]:2:C:1:C:C1:C(C):C(CC):C(:C:C2:C(CC):C7:C(:C(:C:4[C@@H](CCC(=O)[O-])[C@@H]3C)CC7=O):[N]:25):[N]:1~6

Synonyms: 8,12-diethyl-3-vinylbacteriochlorophyllide d

MetaCyc CPD-18842

Formed in:
- (31R)-8,12-diethylbacteriochlorophyllide d <=> H2O + 3V[E,E]-bacteriochlorophyllide d (rxn41613, EC 4.2.1.169)
- S-Adenosyl-L-methionine + 3V[E,M]-bacteriochlorophyllide d <=> S-Adenosyl-homocysteine + H+ + 3V[E,E]-bacteriochlorophyllide d (rxn43512, EC 2.1.1.331)
Consumed in:
- S-Adenosyl-L-methionine + 3V[E,E]-bacteriochlorophyllide d <=> S-Adenosyl-homocysteine + H+ + 12-ethyl-8-propyl-3-vinylbacteriochlorophyllide d (rxn40635, EC 2.1.1.332)